MNXR135590: reaction in the MetaNetX namespace

Reaction: gamma-carotene + H2 = 1',2'-Dihydrochlorobactene
Not balanced or not checked.

The same reaction in each source database:
- ModelSEED rxn07373: gamma-Carotene + H2 = 4 H+ + 1',2'-Dihydrochlorobactene
